Automatic matches of the figure's words to Mus musculus gene names (unchecked): Ie, Pdc, Dh, Alad

Caption: Carbohydrate metabolism and fermentation in tumor cells. Glucose metabolism in malignant neuroblastoma occurs primarily through glycolysis where pyruvate is converted to lactate via LDH with NADH reduced to NAD+. NAD+ drives substrate-level phosphorylation through phosphoglycerate kinase and pyruvate kinase producing energy in the form of ATP through glycolysis (). While tumor cells have a mitochondria, its function is expendable, resulting in meager amount of pyruvate converted to acetyl-CoA through mitochondrial pyruvate dehydrogenase (PDH). An absence of [formic acid] in this study indicates that conversion of pyruvate to acetyl-CoA + formate through pyruvate formate-lyase (PFL) is not likely. An absence of accumulated [isocitrate], [succinate], or [glyoxylate] suggests a lack of a functional glyoxylate cycle. Absence of [acetaldehyde] accumulation indicates that pyruvate conversion to acetaldehyde through pyruvate decarboxylase (PDC) or acetaldehyde to [alcohol] through alcohol dehydrogenase (ADH) is unlikely events required for anaerobic fermentation. A lack of [acetoin] indicates that conversion of pyruvate through the diacetyl/acetoin biosynthetic pathway is unlikely, and a lack of quantifiable [aldehydes and/or ketones] in general suggests that butanoate fermentation is not likely involved with energy metabolism as well. The quantifiable accumulation of [L-alanine] in conjunction with several amino acids (yellow highlighted) such as [aspartate], [glutamate], and [α-ketoglutarate] suggests potential involvement of pyruvate–alanine transaminase (ALT) or L-alanine/oxaloacetate aminotransferase (ASPAT) pathway. L-alanine could be reconverted to pyruvate through L-alanine dehydrogenase (ALAD) to regenerate NADH to drive LDH. Evidence also suggests that pyruvate may be condensing with coenzyme A to form acetyl-CoA which is converted to acetyl phosphate by phosphotransacetylase (PTA) and [acetate] by acetyl-CoA synthetase (ACS) which is a reaction that could contribute to a second source of ATP production
Paper: Evaluation of endogenous acidic metabolic products associated with carbohydrate metabolism in tumor cells. Elizabeth A. Mazzio, et al. Cell Biol Toxicol. ;26(3):177-188. PMC2886276, F5
Pathway figure: Carbohydrate metabolism and fermentation in tumor cells
